Organism: Homo sapiens

Regulation collected from pathway and interaction resources:
- Transcription factors without a cited paper, each regulates transcription of [this gene product]: E2F4 [PAZAR, RegNetwork, TRED, DoRothEA confidence A]
- Binding partners, no direction known: RFX6 [HPRD, HuRI, SPIKE; PMID 16189514]; SF3B4 [HPRD, HuRI, IntAct, SPIKE; PMID 16189514, 25416956]

Intercellular roles and location: intracellular

Target: SS18L1
Identifier: O75177
Protein name: Calcium-responsive transactivator